A mathematical model

Component membrane
  values: V = -77.102 millivolt, R = 8314 millijoule per mole kelvin, T = 306.15 kelvin, F = 96487 coulomb per mole, Cm = 0.05 nanoF, stim_offset = 0.1 second, stim_period = 0.5 second, stim_duration = 0.001 second, stim_amplitude = -310 picoA
  past = floor(time / stim_period) * stim_period
  i_Stim = {stim_amplitude if time - past >= stim_offset and time - past <= stim_offset + stim_duration; otherwise 0}
  I = i_Na + i_Ca_L + i_t + i_Kur + i_K1 + i_Kr + i_Ks + i_B_Na + i_B_Ca + i_NaK + i_CaP + i_NaCa + i_KACh + i_Stim
  d(V)/dtime = (-I) / Cm
  Q_tot = 0.05 * V
Component sodium_current
  values: P_Na = 0.0017 nanolitre per second, ScaleFactorGna = 1
  i_Na = ScaleFactorGna * P_Na * m * m * m * (0.9 * h1 + 0.1 * h2) * Na_c * V * F * F / (R * T) * (exp((V - E_Na) * F / (R * T)) - 1) / (exp(V * F / (R * T)) - 1)
  E_Na = R * T / F * ln(Na_c / Na_i)
Component sodium_current_m_gate
  values: m = 0.00226494
  d(m)/dtime = (m_infinity - m) / tau_m
  m_factor = (V + 25.57) / 28.8
  m_infinity = 1 / (1 + exp((V + 27.12) / (-8.21)))
  tau_m = 4.2e-05 * exp((-m_factor) * m_factor) + 2.4e-05
Component sodium_current_h1_gate
  values: h1 = 0.927398
  d(h1)/dtime = (h_infinity - h1) / tau_h1
  h_infinity = 1 / (1 + exp((V + 63.6) / 5.3))
  h_factor = 1 / (1 + exp((V + 35.1) / 3.2))
  tau_h1 = 0.03 * h_factor + 0.0003
Component sodium_current_h2_gate
  values: h2 = 0.926642
  d(h2)/dtime = (h_infinity - h2) / tau_h2
  tau_h2 = 0.12 * h_factor + 0.003
Component L_type_Ca_channel
  values: g_Ca_L = 1.6661 nanoS, ScaleFactorGCaL = 1, E_Ca_app = 60 millivolt, k_Ca = 0.025 millimolar
  i_Ca_L = ScaleFactorGCaL * g_Ca_L * d_L * (f_Ca * f_L1 + (1 - f_Ca) * f_L2) * (V - E_Ca_app)
  f_Ca = Ca_d / (Ca_d + k_Ca)
Component L_type_Ca_channel_d_L_gate
  values: d_L = 7.95493e-06
  d(d_L)/dtime = (d_L_infinity - d_L) / tau_d_L
  d_L_infinity = 1 / (1 + exp((V + 9) / (-5.8)))
  d_L_factor = (V + 35) / 30
  tau_d_L = 0.0027 * exp((-d_L_factor) * d_L_factor) + 0.002
Component L_type_Ca_channel_f_L1_gate
  values: f_L1 = 0.999089
  d(f_L1)/dtime = (f_L_infinity - f_L1) / tau_f_L1
  f_L_infinity = 1 / (1 + exp((V + 27.4) / 7.1))
  f_L_factor = V + 40
  tau_f_L1 = 0.161 * exp((-f_L_factor) * f_L_factor / 14.4 / 14.4) + 0.01
Component L_type_Ca_channel_f_L2_gate
  values: f_L2 = 0.999088
  d(f_L2)/dtime = (f_L_infinity - f_L2) / tau_f_L2
  tau_f_L2 = 1.3323 * exp((-f_L_factor) * f_L_factor / 14.2 / 14.2) + 0.0626
Component Ca_independent_transient_outward_K_current
  values: g_t = 7.9066 nanoS, ScaleFactorIto = 1
  i_t = ScaleFactorIto * g_t * r * s * (V - E_K)
  E_K = R * T / F * ln(K_c / K_i)
Component Ca_independent_transient_outward_K_current_r_gate
  values: r = 0.000824279
  d(r)/dtime = (r_infinity - r) / tau_r
  r_infinity = 1 / (1 + exp((V - 1) / (-11)))
  tau_r = 0.0035 * exp((-V) * V / 30 / 30) + 0.0015
Component Ca_independent_transient_outward_K_current_s_gate
  values: s = 0.96018
  d(s)/dtime = (s_infinity - s) / tau_s
  s_infinity = 1 / (1 + exp((V + 40.5) / 11.5))
  s_factor = (V + 52.45) / 15.8827
  tau_s = 0.025635 * exp((-s_factor) * s_factor) + 0.01414
Component ultra_rapid_K_current
  values: g_kur = 1.7047 nanoS, ScaleFactorGKur = 1
  i_Kur = ScaleFactorGKur * g_kur * a_ur * i_ur * (V - E_K)
Component ultra_rapid_K_current_aur_gate
  values: a_ur = 0.000256624
  d(a_ur)/dtime = (a_ur_infinity - a_ur) / tau_a_ur
  a_ur_infinity = 1 / (1 + exp((-(V + 6)) / 8.6))
  tau_a_ur = 0.009 / (1 + exp((V + 5) / 12)) + 0.0005
Component ultra_rapid_K_current_iur_gate
  values: i_ur = 0.999026
  d(i_ur)/dtime = (i_ur_infinity - i_ur) / tau_i_ur
  i_ur_infinity = 1 / (1 + exp((V + 7.5) / 10))
  tau_i_ur = 0.59 / (1 + exp((V + 60) / 10)) + 3.05
Component inward_rectifier
  values: g_K1 = 4.5037 nanoS, ScaleFactorGK1 = 1
  i_K1 = ScaleFactorGK1 * g_K1 * (K_c / 1)^0.4457 * (V - E_K) / (1 + exp(1.5 * (V - E_K + 3.6) * F / (R * T)))
Component delayed_rectifier_K_currents
  values: g_Ks = 0.134684 nanoS, ScaleFactorGks = 1, g_Kr = 0.9922 nanoS, ScaleFactorGkr = 1
  factorAZD = (1 - 1 / (1 + exp((-(AZD - 0.6)) / 0.12))) / 0.9933
  i_Ks = ScaleFactorGks * g_Ks * n * (V - E_K)
  i_Kr = ScaleFactorGkr * g_Kr * factorAZD * pa * pip * (V - E_K)
Component delayed_rectifier_K_currents_n_gate
  values: n = 0.000490086
  d(n)/dtime = (n_infinity - n) / tau_n
  n_infinity = 1 / (1 + exp((V - 19.9) / (-12.7)))
  n_factor = (V - 20) / 20
  tau_n = 0.7 + 0.4 * exp((-n_factor) * n_factor)
Component delayed_rectifier_K_currents_pa_gate
  values: pa = 3.19858e-05, AZD = 0
  d(pa)/dtime = (p_a_infinity - pa) / tau_pa
  p_a_infinity = 1 / (1 + exp((V + 15 + 10 * AZD) / (-6)))
  pa_factor = (V + 20.1376) / 22.1996
  tau_pa = 0.03118 + 0.21718 * exp((-pa_factor) * pa_factor)
Component delayed_rectifier_K_currents_pi_gate
  pip = 1 / (1 + exp((V + 55) / 24))
Component background_currents
  values: g_B_Na = 0.060599 nanoS, g_B_Ca = 0.078681 nanoS
  i_B_Na = g_B_Na * (V - E_Na)
  i_B_Ca = g_B_Ca * (V - E_Ca)
  E_Ca = R * T / (2 * F) * ln(Ca_c / Ca_i)
Component sodium_potassium_pump
  values: K_NaK_K = 1 millimolar, i_NaK_max = 105.681 picoA, ScaleFactorGNaK = 1, pow_K_NaK_Na_15 = 36.4829 millimolar15
  pow_Na_i_15 = Na_i^1.5
  i_NaK = ScaleFactorGNaK * i_NaK_max * K_c / (K_c + K_NaK_K) * pow_Na_i_15 / (pow_Na_i_15 + pow_K_NaK_Na_15) * (V + 150) / (V + 200)
Component sarcolemmal_calcium_pump_current
  values: i_CaP_max = 4 picoA, k_CaP = 0.0002 millimolar
  i_CaP = i_CaP_max * Ca_i / (Ca_i + k_CaP)
Component Na_Ca_ion_exchanger_current
  values: ScaleFactorGNaCa = 1, K_NaCa = 0.0497 picoA per millimolar 4, d_NaCa = 0.0003 per millimolar 4, gamma_Na = 0.45
  i_NaCa = ScaleFactorGNaCa * K_NaCa * (Na_i * Na_i * Na_i * Ca_c * exp(F * V * gamma_Na / (R * T)) - Na_c * Na_c * Na_c * Ca_i * exp((gamma_Na - 1) * V * F / (R * T))) / (1 + d_NaCa * (Na_c * Na_c * Na_c * Ca_i + Na_i * Na_i * Na_i * Ca_c))
Component ACh_dependent_K_current
  values: ACh = 1e-24 millimolar
  i_KACh = 10000 / (1 + 9.13652 * 1^0.477811 / ACh^0.477811) * (0.0517 + 0.4516 / (1 + exp((V + 59.53) / 17.18))) * (V - E_K) * Cm
Component intracellular_ion_concentrations
  values: Na_i = 4.8404 millimolar, Ca_i = 2.22675e-05 millimolar, K_i = 133.351 millimolar, Ca_d = 2.30673e-05 millimolar, phi_Na_en = 0 picoA, Vol_i = 0.005884 nanolitre, Vol_d = 0.00011768 nanolitre, tau_di = 0.01 second
  d(K_i)/dtime = (-(i_t + i_Kur + i_K1 + i_Ks + i_Kr + i_KACh - 2 * i_NaK + i_Stim)) / (Vol_i * F)
  d(Na_i)/dtime = (-(i_Na + i_B_Na + 3 * i_NaCa + 3 * i_NaK + phi_Na_en)) / (Vol_i * F)
  d(Ca_i)/dtime = (-(i_B_Ca + i_CaP + i_up - (i_di + i_rel + 2 * i_NaCa))) / (2 * Vol_i * F) - 1 * J_O
  d(Ca_d)/dtime = (-(i_Ca_L + i_di)) / (2 * Vol_d * F)
  i_di = (Ca_d - Ca_i) * 2 * Vol_d * F / tau_di
Component intracellular_Ca_buffering
  values: O_C = 0.00926939, O_TC = 0.00443377, O_TMgC = 0.0735058, O_TMgMg = 0.817591, O = 1.36212, Mg_i = 2.5 millimolar
  J_O_C = 200000 * Ca_i * (1 - O_C) - 476 * O_C
  J_O_TC = 78400 * Ca_i * (1 - O_TC) - 392 * O_TC
  J_O_TMgC = 200000 * Ca_i * (1 - O_TMgC - O_TMgMg) - 6.6 * O_TMgC
  J_O_TMgMg = 2000 * Mg_i * (1 - O_TMgC - O_TMgMg) - 666 * O_TMgMg
  d(O_C)/dtime = J_O_C
  d(O_TC)/dtime = J_O_TC
  d(O_TMgC)/dtime = J_O_TMgC
  d(O_TMgMg)/dtime = J_O_TMgMg
  J_O = 0.08 * J_O_TC + 0.16 * J_O_TMgC + 0.045 * J_O_C
  d(O)/dtime = J_O
Component cleft_space_ion_concentrations
  values: Na_c = 130 millimolar, Ca_c = 1.80009 millimolar, K_c = 5.48029 millimolar, Vol_c = 0.000800224 nanolitre, tau_Na = 14.3 second, tau_K = 10 second, tau_Ca = 24.7 second, Na_b = 130 millimolar, Ca_b = 1.8 millimolar, K_b = 5.4 millimolar
  d(Ca_c)/dtime = (Ca_b - Ca_c) / tau_Ca + (i_Ca_L + i_B_Ca + i_CaP - 2 * i_NaCa) / (2 * Vol_c * F)
  d(K_c)/dtime = (K_b - K_c) / tau_K + (i_t + i_Kur + i_K1 + i_Ks + i_Kr - 2 * i_NaK) / (Vol_c * F)
  d(Na_c)/dtime = (Na_b - Na_c) / tau_Na + (i_Na + i_B_Na + 3 * i_NaCa + 3 * i_NaK + phi_Na_en) / (Vol_c * F)
Component Ca_handling_by_the_SR
  values: I_up_max = 4881.7 picoA, k_cyca = 0.0003 millimolar, k_srca = 0.5 millimolar, k_xcs = 0.4, alpha_rel = 372660 picoA per millimolar, Ca_rel = 0.232028 millimolar, Ca_up = 0.232001 millimolar, Vol_up = 0.0003969 nanolitre, Vol_rel = 4.41e-05 nanolitre, r_recov = 0.815 per second, O_Calse = 0.217793, F1 = 0.994183, F2 = 0.000136006, tau_tr = 0.01 second, k_rel_i = 0.0003 millimolar, k_rel_d = 0.003 millimolar
  r_Ca_d_term = Ca_d / (Ca_d + k_rel_d)
  r_Ca_i_term = Ca_i / (Ca_i + k_rel_i)
  r_Ca_d_factor = r_Ca_d_term * r_Ca_d_term * r_Ca_d_term * r_Ca_d_term
  r_Ca_i_factor = r_Ca_i_term * r_Ca_i_term * r_Ca_i_term * r_Ca_i_term
  r_act = 203.8 * (r_Ca_i_factor + r_Ca_d_factor)
  r_inact = 33.96 + 339.6 * r_Ca_i_factor
  d(F1)/dtime = r_recov * (1 - F1 - F2) - r_act * F1
  d(F2)/dtime = r_act * F1 - r_inact * F2
  i_rel_f2 = F2 / (F2 + 0.25)
  i_rel_factor = i_rel_f2 * i_rel_f2
  i_rel = alpha_rel * i_rel_factor * (Ca_rel - Ca_i)
  i_up = I_up_max * (Ca_i / k_cyca - k_xcs * k_xcs * Ca_up / k_srca) / ((Ca_i + k_cyca) / k_cyca + k_xcs * (Ca_up + k_srca) / k_srca)
  i_tr = (Ca_up - Ca_rel) * 2 * Vol_rel * F / tau_tr
  J_O_Calse = 480 * Ca_rel * (1 - O_Calse) - 400 * O_Calse
  d(O_Calse)/dtime = J_O_Calse
  d(Ca_up)/dtime = (i_up - i_tr) / (2 * Vol_up * F)
  d(Ca_rel)/dtime = (i_tr - i_rel) / (2 * Vol_rel * F) - 31 * J_O_Calse

This is Maleckar2008 (CellML model, repository Chicken-Bones/qutemu).

Publication: PMID 19186188

This CellML model is known to run in PCEnv and COR to recreate the published results. The units have been checked and are consistent.